trienomycin A
Mus musculus, Comparative Toxicogenomics Database, MeSH C045958

Effects on cell and tissue processes:
- trienomycin A results in increased positive regulation of cell death, in Cell Line, Tumor (PMID 3429342)
